Organism: Clostridium perfringens (strain 13 / Type A)

Sub-pathway: acetyl-CoA from myo-inositol
Step 2 of 7: Inosose dehydratase, gene iolE (CPE0091), UniProt Q8XP74, EC 4.2.1.44
  scyllo-inosose = 3D-3,5/4-trihydroxycyclohexane-1,2-dione + H2O [RHEA:14065]
  Cofactors: glutathione, Co(2+), Mn(2+)
  Evidence for the pathway: by sequence model
Step 3 of 7: 3D-(3,5/4)-trihydroxycyclohexane-1,2-dione hydrolase, gene iolD (CPE0089), UniProt Q8XP76, EC 3.7.1.22
  3D-3,5/4-trihydroxycyclohexane-1,2-dione + H2O = 5-deoxy-D-glucuronate + H(+) [RHEA:25836]
  Cofactors: Mg(2+), thiamine diphosphate
  Function: Involved in the cleavage of the C1-C2 bond of 3D-(3,5/4)-trihydroxycyclohexane-1,2-dione (THcHDO) to yield 5-deoxy-glucuronate (5DG).
  Evidence for the pathway: by sequence model
Step 5 of 7: 5-dehydro-2-deoxygluconokinase, gene iolC (CPE0087), UniProt Q8XP78, EC 2.7.1.92
  5-dehydro-2-deoxy-D-gluconate + ATP = 6-phospho-5-dehydro-2-deoxy-D-gluconate + ADP + H(+) [RHEA:13497]
  Evidence for the pathway: by sequence model

Pathway: myo-inositol degradation into acetyl-CoA (polyol metabolism) in Clostridium perfringens (strain 13 / Type A).
